Predicted human protein complexes, hu.MAP 2.0, confidence level 2 of 5 (1 is the highest)

Complex 00018: GALNS, ARSA
Complex 00036: LRRC46, PACS2, SIX4
Complex 00038: EIF4ENIF1, GIGYF2, GIGYF1, EIF4E2
Complex 00039: SPATA1, SCYL2
Complex 00055: EIF4G2, EIF4A1
Complex 00057: LRRFIP2, TMOD3, SVIL
Complex 00087: SHCBP1, PSG9
Complex 00094: RUNDC3B, RUNDC3A
Complex 00098: NUDT12, UROD, BLMH
Complex 00099: HSF1, HSF2
Complex 00108: LANCL1, FIGN
Complex 00111: DDAH2, DDAH1
Complex 00116: RAB6A, RAB6B
Complex 00119: ARHGDIA, UCHL3
Complex 00126: TPI1, DBI
Complex 00134: SEC14L2, SEC14L3, SEC14L4
Complex 00139: SPAST, IST1
Complex 00141: TLR1, TLR6
Complex 00143: PRPF4, RBM26
Complex 00149: ZSCAN20, ZNF174
Complex 00158: GSTM4, GSTM2, GSTM3, GSTM5
Complex 00173: MAT2A, MAT1A, MAT2B
Complex 00174: PPIL3, FUBP3, MDH2
Complex 00184: GHITM, UQCC6
Complex 00193: RNPEPL1, DKK4
Complex 00197: SMN1;SMN2, SNRNP70, GEMIN4, GEMIN2, DDX20, SNRPC
Complex 00202: PPP2R2C, IER5
Complex 00212: KCTD9, RCCD1, KDM8
Complex 00218: ATP5F1A, ATP5F1B, ATP5F1C, ATP5F1D, ATP5ME, ATP5PF, ATP5MG, ATP5PO, ATP5PD, ATP5PB
Complex 00223: FNDC4, REEP3
Complex 00228: DNAJB1, DNAJB4
Complex 00231: MAGED2, GNAS, GNAL
Complex 00233: CACYBP, CIRBP
Complex 00245: RBCK1, RNF31
Complex 00253: PHOSPHO1, CHTF18
Complex 00255: SDCBP2, PIM3
Complex 00259: SERBP1, SFPQ
Complex 00262: PCGF5, AUTS2, FBRS
Complex 00265: WDR81, WFDC2
Complex 00275: EBNA1BP2, BRIX1, SURF6, RRP15, DDX24, NOP56, DKC1, RPF2, NIP7, RRS1, LLPH